# Skil (SKI-like proto-oncogene)

Organism: Mus musculus
Source: TRRUST v2
Content: regulatory links found by sentence-based text mining and checked by hand

Activated targets (1):
- Trp53 (transformation related protein 53): PMID 22805162

Repressed targets (4):
- Itch (itchy, E3 ubiquitin protein ligase): PMID 17591695
- Adam12 (ADAM metallopeptidase domain 12): PMID 20457602
- Tpt1 (tumor protein, translationally-controlled 1): PMID 16966324
- Afp (alpha fetoprotein): PMID 15657445
